MNXR202697: reaction in the MetaNetX namespace

Reaction: sn-glycero-3-phospho-(1'-sn-glycerol) + 1-hexadecanoyl-sn-glycero-3-phospho-(3'-hexadecanoyl-1'-sn-glycerol) = 2 1-hexadecanoyl-sn-glycero-3-phospho-(1'-sn-glycerol)
Mass and charge balanced.
Compounds:
- sn-glycero-3-phospho-(1'-sn-glycerol) (MNXM114381; chebi:64717), C6H14O8P, charge -1, SMILES O=P([O-])(OC[C@H](O)CO)OC[C@@H](O)CO
- 1-hexadecanoyl-sn-glycero-3-phospho-(3'-hexadecanoyl-1'-sn-glycerol) (MNXM1412325; chebi:232639), C38H74O10P, charge -1, SMILES CCCCCCCCCCCCCCCC(=O)OC[C@@H](O)COP(=O)([O-])OC[C@@H](O)COC(=O)CCCCCCCCCCCCCCC
- 1-hexadecanoyl-sn-glycero-3-phospho-(1'-sn-glycerol) (MNXM6605; chebi:75158), C22H44O9P, charge -1, SMILES CCCCCCCCCCCCCCCC(=O)OC[C@@H](O)COP(=O)([O-])OC[C@@H](O)CO

The same reaction in each source database:
- Rhea 77607: 2 1-hexadecanoyl-sn-glycero-3-phospho-(1'-sn-glycerol) = 1-hexadecanoyl-sn-glycero-3-phospho-(3'-hexadecanoyl-1'-sn-glycerol) + sn-glycero-3-phospho-(1'-sn-glycerol)
